L-kynurenine degradation in Stenotrophomonas maltophilia (strain K279a)

Class: Amino-acid degradation

Sub-pathway: L-alanine and anthranilate from L-kynurenine
Step 1 of 1: Kynureninase, gene kynU (Smlt3160), UniProt B2FL97, EC 3.7.1.3
  L-kynurenine + H2O = anthranilate + L-alanine + H(+) [RHEA:16813]
  3-hydroxy-L-kynurenine + H2O = 3-hydroxyanthranilate + L-alanine + H(+) [RHEA:25143]
  Cofactors: pyridoxal 5'-phosphate
  Function: Catalyzes the cleavage of L-kynurenine (L-Kyn) and L-3-hydroxykynurenine (L-3OHKyn) into anthranilic acid (AA) and 3-hydroxyanthranilic acid (3-OHAA), respectively.
  Evidence for the pathway: by sequence model
